MNXR176268: RXN-12106.c

Reaction: NAD(P) (MNXM137) + L-idonate (MNXM1565) = NAD(P)H (MNXM162231) + 2-dehydro-L-idonate (MNXM2177)
Not balanced or not checked.
Compounds:
- NAD(P) (MNXM137; metacycM:NAD-P-OR-NOP), C21H25N7O14P2*, charge -1, SMILES [*]O[C@@H]1[C@H](O)[C@@H](COP(=O)([O-])OP(=O)([O-])OC[C@H]2O[C@@H]([N+]3=CC=CC(C(N)=O)=C3)[C@H](O)[C@@H]2O)O[C@H]1N1C=NC2=C(N)N=CN=C21
- L-idonate (MNXM1565; chebi:17796), C6H11O7, charge -1, SMILES O=C([O-])[C@H](O)[C@@H](O)[C@H](O)[C@@H](O)CO
- NAD(P)H (MNXM162231; metacycM:NADH-P-OR-NOP), C21H26N7O14P2*, charge -2, SMILES [*]O[C@@H]1[C@H](O)[C@@H](COP(=O)([O-])OP(=O)([O-])OC[C@H]2O[C@@H](N3C=CCC(C(N)=O)=C3)[C@H](O)[C@@H]2O)O[C@H]1N1C=NC2=C1N=CN=C2N
- 2-dehydro-L-idonate (MNXM2177; chebi:36602), C6H9O7, charge -1, SMILES O=C([O-])C(=O)[C@@H](O)[C@H](O)[C@@H](O)CO
EC numbers: 1.1.1.-

The same reaction in each source database:
- ModelSEED rxn22393 (RXN-12106.c): H+ + L-Sorbosonate + NADH-P-OR-NOP = L-Idonate + NAD-P-OR-NOP
